Pathway: UMP biosynthesis via salvage pathway
Organism: Mycoplasma mycoides subsp. mycoides SC (strain CCUG 32753 / NCTC 10114 / PG1)

Class: Pyrimidine metabolism

Sub-pathway: UMP from uracil
Step 1 of 1: Uracil phosphoribosyltransferase, gene upp (MSC_0893), UniProt Q6MS86, EC 2.4.2.9
  UMP + diphosphate = 5-phospho-alpha-D-ribose 1-diphosphate + uracil [RHEA:13017]
  Cofactors: Mg(2+)
  Regulation: Allosterically activated by GTP.
  Evidence for the pathway: by sequence model
